Organism: Homo sapiens
Source: DisGeNet, disease

Members (3):
GABRG2, GRIN2A, SRPX2

Category: Epilepsy, Rolandic